Induction of PC-3 cell line apoptosis by exogenous SOD via intrinsic pathway
The Effect of Exogenous Superoxide Dismutase (SOD) on Caspase-3 Activation and Apoptosis Induction in Pc-3 Prostate Cancer Cells. Jufriady Ismy, et al. Res Rep Urol. 2020;12:503-508. PMC7602888, F4

Proposed mechanism of induction of PC-3 cell line apoptosis by exogenous SOD via intrinsic pathway.

Candidate Homo sapiens genes, from OCR of the figure and alias matching: SOD2, SOD1, SOD3, APAF1
